Reaction: D-Glyceraldehyde 3-phosphate + Propanal <-> 2-Methyl-2-deoxypentose 5-phosphate (SABIO-RK)

Lactobacillus plantarum: deoxyribose-phosphate aldolase (EC 4.1.2.4). Source: THE MECHANISM OF ACTION OF ALDOLASES. VII. FORMATION OF A 2-METHYL-2-DEOXYPENTOSE CATALYZED BY DEOXYRIBOSE 5-PHOSPHATE ALDOLASE (PMID 14285486).
  - Propanal + D-Glyceraldehyde 3-phosphate => 2-Methyl-2-deoxypentose 5-phosphate; concentration(D-Glyceraldehyde 3-phosphate) 0.0106 M, Keq 0.41 M^-1, concentration(2-Methyl-2-deoxypentose 5-phosphate) 0.00013 M, concentration(Enzyme) 0.005 mg/ml, concentration(Propionaldehyde) 0.03 M
  - Propanal + D-Glyceraldehyde 3-phosphate => 2-Methyl-2-deoxypentose 5-phosphate; concentration(Propionaldehyde) 0.039 M, concentration(2-Methyl-2-deoxypentose 5-phosphate) 0.00046 M, Keq 1.7 M^-1, concentration(Enzyme) 0.005 mg/ml, concentration(D-Glyceraldehyde 3-phosphate) 0.007 M
  - D-Glyceraldehyde 3-phosphate + Propanal => 2-Methyl-2-deoxypentose 5-phosphate; concentration(D-Glyceraldehyde 3-phosphate) 0.0075 M, concentration(Propionaldehyde) 0.038 M, concentration(Enzyme) 0.005 mg/ml, concentration(2-Methyl-2-deoxypentose 5-phosphate) 0.00045 M, Keq 1.6 M^-1